EC 2.3.1.121: 1-alkenylglycerophosphoethanolamine O-acyltransferase

Reaction catalysed:
- a 1-O-(1Z-alkenyl)-sn-glycero-3-phosphoethanolamine + an acyl-CoA = a 1-O-(1Z-alkenyl)-2-acyl-sn-glycero-3-phosphoethanolamine + CoA
Comments:
- Long-chain unsaturated acyl-CoAs are the best substrates.
Class: Transferases (EC 2.-.-.-) > Acyltransferases (EC 2.3.-.-) > Transferring groups other than amino-acyl groups (EC 2.3.1.-)
Rhea reactions: a 1-O-(1Z-alkenyl)-sn-glycero-3-phosphoethanolamine + an acyl-CoA = a 1-O-(1Z-alkenyl)-2-acyl-sn-glycero-3-phosphoethanolamine + CoA (RHEA:16245)
Pathways recorded on its proteins:
- Lipid metabolism; phospholipid metabolism (4)

Swiss-Prot proteins (4 in 4 organisms):
- Homo sapiens (Human): LPCAT4 (Q643R3)
- Mus musculus (Mouse): Lpcat4 (Q6NVG1)
- Xenopus laevis (African clawed frog): lpcat4 (Q6DCK1)
- Xenopus tropicalis (Western clawed frog) (Silurana tropicalis): lpcat4 (Q28C60)
